Genome Scale Modeling to Study the Metabolic Competition between Cells in the Tumor Microenvironment
Genome Scale Modeling to Study the Metabolic Competition between Cells in the Tumor Microenvironment. Itziar Frades, et al. Cancers (Basel). 2021 Sep;13(18):4609. PMC8470216, F2

T cells remodel their metabolism to get differentiated into T-cell subsets within the TME. TN cells use glucose that enters in OXPHOS. Upon encountering cognate antigen, activated T cells get differentiated into TEFF, rapidly uptaking glucose and glutamine to perform aerobic glycolysis and generating lactate as a by-product. Once the antigen is cleared, TEFFs can get differentiated into memory T cells (TMEM), which depend on fatty acid oxidation. Equally, cancer cells depend on aerobic glycolysis and glutaminolysis that are fueled by glucose and glutamine, respectively, with production of lactate as a by-product. TEFF within the TME can be differentiated into Tregs with immunosuppressive properties that mainly produce energy by oxidative phosphorylation (OXPHOS) and fatty acid oxidation (FAO). T cells can become exhausted if they fail to clear antigens, as, for example, in cancer. T lymphocytes derived from tumors show elevated levels of PD-1 decreasing PI3K/Akt/mTOR signaling pathway and therefore glycolysis. Exhausted T cells in tumors having often dysfunctional mitochondria rely on FAO. FA: fatty acids. Cancer cells and T cells compete for nutrients, since cancer cells also have an increased glucose and glutamine uptake and they use aerobic glycolysis with production of lactate that is exported to the extracellular space, promoting acidification in the TME that compromises the activity of immune cells.
